Complex: Laminin-421 complex
Organism: Mus musculus
Complex Portal accession: CPX-3031
Also called: LM-421; Laminin-9 complex; Laminin-9a complex
Assembly: Heterotrimer.

Major component of basment membranes which binds to cells via a high affinity, cell-surface receptor. Role in the attachment, migration and organization of cells into tissues during embryonic development by interacting with other extracellular matrix components. Implicated in the regulation of endothelial cell survival, as well as endothelial cell migration and adhesion, which occurs in association with the activation of the Rac1 small GTPase.

Properties: Complex glycoprotein, consisting of three different polypeptide chains (alpha, beta, gamma), which are bound to each other by disulfide bonds into a cross-shaped molecule comprising one long and three short arms with globules at each end.

Gene Ontology: laminin-9 complex (GO:0043258); extracellular matrix structural constituent (GO:0005201); regulation of cell migration (GO:0030334); regulation of embryonic development (GO:0045995); regulation of cell adhesion (GO:0030155)

Components:
1. Lamc1 (Laminin subunit gamma-1, UniProt P02468), 1 copy
2. Lama4 (Laminin subunit alpha-4, UniProt P97927), 1 copy
3. Lamb2 (Laminin subunit beta-2, UniProt Q61292), 1 copy

Evidence: biological system reconstruction evidence based on inference from background scientific knowledge used in manual assertion (ECO:0005547)
References: PMID 17453709